A biochemical reaction

Equation:
ATP + D-Alanine + Alanyl-poly(glycerolphosphate) <=> ADP + Orthophosphate + D-Alanyl-alanyl-poly(glycerolphosphate)

Compounds:
- ATP (C00002, C10H16N5O13P3)
- ADP (C00008, C10H15N5O10P2)
- Orthophosphate (C00009, H3PO4)
- D-Alanine (C00133, C3H7NO2)
- Alanyl-poly(glycerolphosphate) (C03999, H2O(C6H12NO6P)n)
- D-Alanyl-alanyl-poly(glycerolphosphate) (C04457, H2O(C9H17N2O7P)n)

Substrate-product pairs:
- ATP / ADP (RC00002)
- Alanyl-poly(glycerolphosphate) / D-Alanyl-alanyl-poly(glycerolphosphate) (RC00064)
- D-Alanine / D-Alanyl-alanyl-poly(glycerolphosphate) (RC00141)

Pathways:
- D-Amino acid metabolism (map00470)

Name of this reaction: D-alanine:alanyl-poly(glycerolphosphate) ligase (ADP-forming)
KEGG reaction R04369

Enzymes:
- D-alanine---alanyl-poly(glycerolphosphate) ligase (EC 6.3.2.16)
